A pathway curated in 4 organisms.

Members:
- Sterol 26-hydroxylase, mitochondrial (EC 1.14.15.15), 4 proteins: 5beta-cholestane-3alpha,7alpha,12alpha-triol + 6 reduced [adrenodoxin] + 3 O2 + 5 H(+) = (25R)-3alpha,7alpha,12alpha-trihydroxy-5beta-cholestan-26-oate + 6 oxidized [adrenodoxin] + 4 H2O; cholestanol + 2 reduced [adrenodoxin] + O2 + 2 H(+) = (25R)-26-hydroxycholestanol + 2 oxidized [adrenodoxin] + H2O; (25R)-3beta-hydroxycholest-5-en-7-one-26-al + 2 reduced [adrenodoxin] + O2 + H(+) = (25R)-3beta-hydroxycholest-5-en-7-one-26-oate + 2 oxidized [adrenodoxin] + H2O; (25R)-3beta,26-dihydroxycholest-5-en-7-one + 2 reduced [adrenodoxin] + O2 + 2 H(+) = (25R)-3beta-hydroxycholest-5-en-7-one-26-al + 2 oxidized [adrenodoxin] + 2 H2O; 7-oxocholesterol + 2 reduced [adrenodoxin] + O2 + 2 H(+) = (25R)-3beta,26-dihydroxycholest-5-en-7-one + 2 oxidized [adrenodoxin] + H2O; calciol + 2 reduced [adrenodoxin] + O2 + 2 H(+) = calcidiol + 2 oxidized [adrenodoxin] + H2O; (25R)-5beta-cholestane-3alpha,7alpha,12alpha,26-tetrol + 2 reduced [adrenodoxin] + O2 + 2 H(+) = (25R)-3alpha,7alpha,12alpha-trihydroxy-5beta-cholestan-26-al + 2 oxidized [adrenodoxin] + 2 H2O; 2 reduced [adrenodoxin] + cholesterol + O2 + 2 H(+) = (25R)-cholest-5-ene-3beta,26-diol + 2 oxidized [adrenodoxin] + H2O; (25R)-3beta,4beta-dihydroxycholest-5-en-26-al + 2 reduced [adrenodoxin] + O2 + H(+) = (25R)-3beta,4beta-dihydroxycholest-5-en-26-oate + 2 oxidized [adrenodoxin] + H2O; (25R)-4beta,26-dihydroxycholesterol + 2 reduced [adrenodoxin] + O2 + 2 H(+) = (25R)-3beta,4beta-dihydroxycholest-5-en-26-al + 2 oxidized [adrenodoxin] + 2 H2O; 4beta-hydroxycholesterol + 2 reduced [adrenodoxin] + O2 + 2 H(+) = (25R)-4beta,26-dihydroxycholesterol + 2 oxidized [adrenodoxin] + H2O; (25R)-3beta-hydroxy-5-cholesten-26-al + 2 reduced [adrenodoxin] + O2 + H(+) = (25R)-3beta-hydroxy-5-cholestenoate + 2 oxidized [adrenodoxin] + H2O; (25R)-cholest-5-ene-3beta,26-diol + 2 reduced [adrenodoxin] + O2 + 2 H(+) = (25R)-3beta-hydroxy-5-cholesten-26-al + 2 oxidized [adrenodoxin] + 2 H2O; (25R)-3alpha,7alpha,12alpha-trihydroxy-5beta-cholestan-26-al + 2 reduced [adrenodoxin] + O2 + H(+) = (25R)-3alpha,7alpha,12alpha-trihydroxy-5beta-cholestan-26-oate + 2 oxidized [adrenodoxin] + H2O; 5beta-cholestane-3alpha,7alpha,12alpha-triol + 2 reduced [adrenodoxin] + O2 + 2 H(+) = (25R)-5beta-cholestane-3alpha,7alpha,12alpha,26-tetrol + 2 oxidized [adrenodoxin] + H2O
- 25-hydroxyvitamin D-1 alpha hydroxylase, mitochondrial (EC 1.14.15.18), 1 protein: calcidiol + 2 reduced [adrenodoxin] + O2 + 2 H(+) = calcitriol + 2 oxidized [adrenodoxin] + H2O; secalciferol + 2 reduced [adrenodoxin] + O2 + 2 H(+) = calcitetrol + 2 oxidized [adrenodoxin] + H2O

Pathway: cholecalciferol biosynthesis (hormone biosynthesis).
